Possible Homo sapiens genes, matched automatically to the figure's text: NF2, AMOT, VGLL4, MST1, SAV1, LATS1, MOB1A, RHOA

Caption: Hippo signaling pathway in fatty liver disease. Multiple extracellular and intracellular factors can regulate the Hippo signaling. YAP and TAZ are two major downstream transcriptional coactivators that facilitate the TEAD transcriptional activity. AMOT, angiomotin; ARID1A, AT-rich interaction domain 1A; GPCR, G protein-coupled receptor; KIBRA, kidney and brain protein; LATS1/2, large tumor suppressor kinases 1 and 2; MAP4K, mitogen-activated protein kinase kinase kinase kinase; MOB1A/B, MOB kinase activator 1 A/B; MST1/2, mammalian STE20-like protein kinases 1 and 2; NF2, neurofibromin 2; SAV1, Salvador family WW domain containing protein 1; TAZ, transcriptional coactivator with PDZ-binding motif; TEAD, TEA domain transcription factor; VGLL4, vestigial-like family member 4; YAP, yes1-associated transcriptional regulator.
Paper: Signal Transduction and Molecular Regulation in Fatty Liver Disease. Xiaocheng Charlie Dong, et al. Antioxid Redox Signal.  September 20, 2021;35(9):689-717. PMC8558079, F7
Pathway figure: Signal Transduction and Molecular Regulation in Fatty Liver Disease
